Reaction: NAD+ + Volemitol <-> NADH + H+ + D-allo-2-Heptulose (SABIO-RK)

Ovis aries: L-iditol 2-dehydrogenase (EC 1.1.1.14), SORD (P07846). Source: Substrate specificity of sheep liver sorbitol dehydrogenase (PMID 9461546).
  - NAD+ + Volemitol => D-allo-2-Heptulose + NADH + H+; tissue liver; pH 7.4, 23.5 °C; kcat 1.3 s^-1, concentration(Volemitol) 0.016 to 0.4 M, Km(Volemitol) 0.08 M, kcat/Km(Volemitol) 1.6e+04 M^-1 s^-1, concentration(NAD+) 0.001 M
  - Volemitol + NAD+ => NADH + D-allo-2-Heptulose + H+; tissue liver; pH 9.9, 23.5 °C; kcat/Km(Volemitol) 9.3e+04 M^-1 s^-1, kcat 2.8 s^-1, concentration(Volemitol) 0.006 to 0.15 M, Km(Volemitol) 0.03 M, concentration(NAD+) 0.001 M